Cpq (MGI:MGI:1889205)
Organism: Mus musculus
Type: Gene Ontology causal activity model

Other statements:
- Cpq (located in lysosome) [direct assay: PMID 29514215]